OLI1, F0-ATP synthase subunit c (ATPase-associated proteolipid), encoded on the mitochondrial genome; mutation confers oligomycin resistance; expression is specifically dependent on the nuclear genes AEP1 and AEP2 (Saccharomyces cerevisiae S288c)

Lipid-related gene in the LIPID MAPS Proteome Database (LMP006975). Gene ID 854584. UniProt P61829.

Synonyms: ATP9; OLI3
Function: Mitochondrial membrane ATP synthase (F(1)F(0) ATP synthase or Complex V) produces ATP from ADP in the presence of a proton gradient across the membrane which is generated by electron transport complexes of the respiratory chain. F-type ATPases consist of two structural domains, F(1) - containing the extramembraneous catalytic core and F(0) - containing the membrane proton channel, linked together by a central stalk and a peripheral stalk. During catalysis, ATP synthesis in the catalytic domain of F(1) is coupled via a rotary mechanism of the central stalk subunits to proton translocation. Part of the complex F(0) domain. A homomeric c-ring of probably 10 subunits is part of the complex rotary element.
Similarity: Belongs to the ATPase C chain family
Similarity: Belongs to the ATPase C chain family. {ECO:0000305}.
Subcellular Location: Mitochondrion membrane {ECO:0000305}; Multi- pass membrane protein {ECO:0000305}.
Subcellular Location: Mitochondrion membrane ; Multi- pass membrane protein .
Subunit: F-type ATPases have 2 components, CF(1) - the catalytic core - and CF(0) - the membrane proton channel. In yeast, the dimeric form of ATP synthase consists of 17 polypeptides: alpha, beta, gamma, delta, epsilon, 4 (B), 5 (OSCP), 6 (A), 8, 9 (C), d, E (Tim11), f, g, h, i/j and k.
KEGG pathways: F-type ATPase, eukaryotes; Metabolic pathways; Oxidative phosphorylation
BioCyc pathways: adenosine nucleotides de novo biosynthesis; adenosine ribonucleotides de novo biosynthesis; superpathway of purine nucleotides de novo biosynthesis I
Reactome pathways: Metabolism of proteins; Mitochondrial protein import
GO function: hydrogen ion transmembrane transporter activity (IEA); lipid binding (IEA)
GO process: ATP catabolic process (IDA); ATP hydrolysis coupled proton transport (IEA); ATP synthesis coupled proton transport (IDA)
GO component: cytosol (TAS); integral component of membrane (IEA); mitochondrial inner membrane (TAS); mitochondrial intermembrane space (TAS); mitochondrial proton-transporting ATP synthase complex, coupling factor F(o) (IPI)
Domains: ATPase, F0 complex, subunit C; ATPase, F0 complex, subunit C, DCCD-binding site; V-ATPase proteolipid subunit C-like domain